Kluyveromyces_marxianus-GEM: Nicotinate and nicotinamide metabolism
Organism: Kluyveromyces marxianus
19 reactions and 13 genes.

1. NAD+ glycohydrolase (r_0952), EC 3.2.2.5, 3.2.2.6
   H2O + NAD → ADP-ribose + H+ + nicotinamide  (cytoplasm)
   KEGG R00102

2. Nicotinamide amidohydrolase (r_0958), EC 3.5.1.19
   H2O + nicotinamide → ammonium + nicotinate  (cytoplasm)
   Genes: PNC1
   KEGG R01268

3. Nicotinate D-ribonucleotide:diphosphate phosphoribosyltransferase (r_0960), EC 2.4.2.11
   H+ + nicotinate + PRPP ⇌ diphosphate + nicotinic acid D-ribonucleotide  (cytoplasm)
   Genes: NPT1
   KEGG R01724

4. ATP:nicotinamide-nucleotide adenylyltransferase (r_0966), EC 2.7.7.1, 2.7.7.18
   ATP + 4 H+ + nicotinic acid D-ribonucleotide → deamido-NAD(+) + diphosphate  (cytoplasm)
   Genes: NMA1
   KEGG R03005

5. deamido-NAD+:ammonia ligase (AMP-forming) (r_0956), EC 6.3.1.5, 6.3.5.1
   ammonium + ATP + deamido-NAD(+) → AMP + diphosphate + 4 H+ + NAD  (cytoplasm)
   Genes: QNS1
   KEGG R00189

6. Deamido-NAD+:L-glutamine amido-ligase (AMP-forming) (r_0957), EC 6.3.5.1
   ATP + deamido-NAD(+) + H2O + L-glutamine → AMP + diphosphate + 4 H+ + L-glutamate + NAD  (cytoplasm)
   Genes: QNS1
   KEGG R00257

7. Deamino-NAD+ nucleotidohydrolase (r_0965), EC 3.6.1.9, 3.6.1.22
   deamido-NAD(+) + H2O → AMP + 5 H+ + nicotinic acid D-ribonucleotide  (cytoplasm)
   Genes: NPP1 or NPY1
   KEGG R03004

8. Nicotinate D-ribonucleotide phosphohydrolase (r_0967), EC 3.1.3.5
   H2O + nicotinic acid D-ribonucleotide → nicotinate D-ribonucleoside + phosphate  (cytoplasm)
   Genes: ISN1 or SDT1
   KEGG R03346

9. Nicotinate D-ribonucleoside:orthophosphate ribosyltransferase (r_0962), EC 2.4.2.1
   alpha-D-ribose 1-phosphate + H+ + nicotinate ⇌ nicotinate D-ribonucleoside + phosphate  (cytoplasm)
   Genes: PNP1
   KEGG R02295

10. ATP[c]+nicotinate D-ribonucleoside[c]=>ADP[c]+nicotinic acid D-ribonucleotide[c] (r_0968), EC 2.7.1.-
   ATP + nicotinate D-ribonucleoside → ADP + H+ + nicotinic acid D-ribonucleotide  (cytoplasm)
   Genes: NRK1
   KEGG R03347

11. H2O[c]+nicotinate D-ribonucleoside[c] => D-ribose[c]+H+[c]+nicotinate[c] (r_0969)
   H2O + nicotinate D-ribonucleoside → D-ribose + H+ + nicotinate  (cytoplasm)
   Genes: URH1
   KEGG R10046

12. N-Ribosylnicotinamide:orthophosphate ribosyltransferase (r_0961), EC 2.4.2.1
   nicotinamide ribose + phosphate ⇌ alpha-D-ribose 1-phosphate + H+ + nicotinamide  (cytoplasm)
   Genes: PNP1
   KEGG R02294

13. NAD+ phosphohydrolase (r_0953), EC 3.6.1.9, 3.6.1.22
   H2O + NAD → AMP + 2 H+ + NMN  (cytoplasm)
   Genes: NPP1 or NPY1
   KEGG R00103

14. ATP:nicotinamide-nucleotide adenylyltransferase (r_0955), EC 2.7.7.1, 2.7.7.18
   ATP + H+ + NMN → diphosphate + NAD  (cytoplasm)
   Genes: NMA1
   KEGG R00137

15. Nicotinamide ribonucleotide phosphohydrolase (r_0963), EC 3.1.3.5
   H2O + NMN → nicotinamide ribose + phosphate  (cytoplasm)
   Genes: ISN1 or SDT1
   KEGG R02323

16. N-ribosylnicotinamide ribohydrolase (r_0959), EC 3.2.2.1
   H2O + nicotinamide ribose → D-ribose + H+ + nicotinamide  (cytoplasm)
   Genes: URH1
   KEGG R01273

17. ATP:N-ribosylnicotinamide 5'-phosphotransferase (r_0964), EC 2.7.1.22
   ATP + nicotinamide ribose → ADP + H+ + NMN  (cytoplasm)
   Genes: NRK1
   KEGG R02324

18. ATP:NAD+ 2'-phosphotransferase (r_0954), EC 2.7.1.23
   ATP + NAD → ADP + H+ + NADP(+)  (cytoplasm)
   Genes: KLMA_30282
   KEGG R00104

19. NADP+ 2'-phosphohydrolase (r_0951), EC 3.1.3.-
   H2O + NADP(+) → NAD + phosphate  (cytoplasm)
   Genes: YMR1
   KEGG R00118